Pathway figure: Interaction between COX-2 signaling pathway and HCV core protein
Paper: Hepatitis C virus core protein modulates several signaling pathways involved in hepatocellular carcinoma. Shahab Mahmoudvand, et al. World J Gastroenterol. 2019 Jan 7;25(1):42-58. PMC6328967, F5
Text mining of the figure suggests these Homo sapiens genes: NOX1, NOX4, CAT
Text mining of the figure suggests these Mus musculus genes: Nox1, Nox4, Cat

Caption: Interaction between COX-2 signaling pathway and HCV core protein. HCV core protein enhances the expression of COX-2 and increases synthesis of PGs, which in turn lead to hepatocarcinogenesis. For detailed information, see text. COX-2: Cyclooxygenase-2; HCV: Hepatitis C virus; PGs: Prostaglandins; PGE2: Prostaglandins E2; NOX: NADPH oxidase; VEGF: Vascular endothelial growth factor; MMPs: Matrix metalloproteinases; BCL-2: B-cell lymphoma 2; PI3K/AKT: Phosphatidylinositide 3-kinases/serine/threonine-protein kinase; TCF/LEF: Transcription factor/lymphoid enhancer-binding factor.
